Regulation of vitellogenesis enabled by gper1 Drer
GO-CAM causal activity model. Organism: Danio rerio.
Gene products: gper1

Activities:
1. activity of gper1 [mutant phenotype: PMID 33790865]
   is causally upstream of or within regulation of vitellogenesis [mutant phenotype: PMID 33790865]

2. activity of gper1 [mutant phenotype: PMID 33790865]
   is causally upstream of or within regulation of ovarian follicle development [mutant phenotype: PMID 33790865]